A compound

Properties
Formula: C12H16O2
Exact mass: 192.1150
Mol weight: 192.25

Classification
Phytochemical compounds > Terpenoids > Monoterpenoids (C10) > Cyclic monoterpenes

The compound described above: Thymyl acetate
KEGG compound C09909

Cross-references
CAS: 528-79-0
PubChem: 12095
ChEBI: 9583
KNApSAcK: C00003065
J-GLOBAL: J6.677J
